# Magnosalin
KEGG compound C17847

[Properties]
- Formula: C24H32O6
- Exact mass: 416.2199
- Mol weight: 416.51

[Cross-references]
- PubChem: 103061381
- ChEBI: 81363
- KNApSAcK: C00000726
